Characteristics of astrocyte senescence
Astrocyte Senescence and Alzheimer’s Disease: A Review. Xiaojuan Han, et al. Front Aging Neurosci. 2020;12:148. PMC7297132, F1

Characteristics of astrocyte senescence. Senescent astrocytes that have undergone cell cycle arrest and have enlarged sharply. The expression of GFAP increased, whereas the expression of glutamate transporters (GLAST and GS) and SR-B1 and LRP1 decreased. The lysosomal content has increased, and the lysosomes have high β-galactosidase activity and dysfunctional mitochondria that produce high levels of ROS and release mtDNA. They have DNA damage and SAHFs, and their nuclear integrity is compromised due to the loss of laminB1. The elevated ROS activates the NF-κB pathway and promotes SASP production. The secretion of neurotrophic factors is decreased. GFAP, glial fibrillary acidic protein; GLAST, glutamate aspartate transporter; GLT-1, glutamate transporter-1; GS, glutamine synthetase; iNOS, inducible nitric oxide synthase; LRP1, lipoprotein receptor–related protein 1; NOX, NADPH oxidase; ROS, reactive oxygen species; SAHFs, senescence-associated heterochromatic foci; SASP, senescence-associated secretory phenotype; SR-B1, scavenger receptor B1.

Automatic matches of the figure's words to Homo sapiens gene names (unchecked): GFAP, HMGB1, LRP1, H2AX, IL6, MMP1, NGF, IGF1
